UDP-N-acetyl-alpha-D-glucosamine biosynthesis in Bacillus cereus (strain 03BB102)

Class: Nucleotide-sugar biosynthesis

Sub-pathway: N-acetyl-alpha-D-glucosamine 1-phosphate from alpha-D-glucosamine 6-phosphate (route II)
Step 2 of 2: Bifunctional protein GlmU, gene glmU (BCA_0059), UniProt C1ESX9, EC 2.7.7.23, 2.3.1.157
  alpha-D-glucosamine 1-phosphate + acetyl-CoA = N-acetyl-alpha-D-glucosamine 1-phosphate + CoA + H(+) [RHEA:13725]
  N-acetyl-alpha-D-glucosamine 1-phosphate + UTP + H(+) = UDP-N-acetyl-alpha-D-glucosamine + diphosphate [RHEA:13509]
  Cofactors: Mg(2+)
  Location: Cytoplasm
  Evidence for the pathway: by sequence model

Sub-pathway: UDP-N-acetyl-alpha-D-glucosamine from N-acetyl-alpha-D-glucosamine 1-phosphate
Step 1 of 1: Bifunctional protein GlmU, gene glmU (BCA_0059), UniProt C1ESX9, EC 2.7.7.23, 2.3.1.157
  alpha-D-glucosamine 1-phosphate + acetyl-CoA = N-acetyl-alpha-D-glucosamine 1-phosphate + CoA + H(+) [RHEA:13725]
  N-acetyl-alpha-D-glucosamine 1-phosphate + UTP + H(+) = UDP-N-acetyl-alpha-D-glucosamine + diphosphate [RHEA:13509]
  Cofactors: Mg(2+)
  Location: Cytoplasm
  Function: Catalyzes the last two sequential reactions in the de novo biosynthetic pathway for UDP-N-acetylglucosamine (UDP-GlcNAc). The C-terminal domain catalyzes the transfer of acetyl group from acetyl coenzyme A to glucosamine-1-phosphate (GlcN-1-P) to produce N-acetylglucosamine-1-phosphate (GlcNAc-1-P), which is converted into UDP-GlcNAc by the transfer of uridine 5-monophosphate (from uridine 5-triphosphate), a reaction catalyzed by the N-terminal domain.
  Evidence for the pathway: by sequence model
